Reaction: ATP + (6S)-6-beta-Hydroxy-1,4,5,6-tetrahydronicotinamide-adenine dinucleotide 2'-phosphate <-> ADP + Phosphate + H+ + NADPH (SABIO-RK)

Mus musculus: ATP-dependent NAD(P)H-hydrate dehydratase (EC 4.2.1.93), Naxd (Q9CZ42). Source: Extremely conserved ATP- or ADP-dependent enzymatic system for nicotinamide nucleotide repair (PMID 21994945).
  (6S)-6-beta-Hydroxy-1,4,5,6-tetrahydronicotinamide-adenine dinucleotide 2'-phosphate + ATP => H+ + NADPH + Phosphate + ADP
  values for mutant Carkd (lacking mitochondrail propeptide), N-terminal His-tag, pH 8.0, 30.0 °C: Km((6S)-6-beta-Hydroxy-1,4,5,6-tetrahydronicotinamide-adenine dinucleotide 2'-phosphate) 2.5e-06 M, kcat/Km((6S)-6-beta-Hydroxy-1,4,5,6-tetrahydronicotinamide-adenine dinucleotide 2'-phosphate) 3.87e+05 M^-1 s^-1